Cholesterol metabolism is perturbed in Mecp2 mutant mice
Rett syndrome: a neurological disorder with metabolic components. Stephanie M. Kyle, et al. Open Biol. 2018 Feb;8(2):170216. PMC5830535, F4

Cholesterol metabolism is perturbed in Mecp2 mutant mice. (a) In the wild-type mouse, the brain produces cholesterol in situ as cholesterol cannot pass the blood–brain barrier (BBB). Acetyl-CoA enters the cholesterol biosynthesis pathway to make cholesterol which has many essential functions (green triangles). The enzyme CYP46A1 converts excess cholesterol into 24S-hydroxycholesterol (24S-OHC) for one-way egress across the BBB. The liver participates in cholesterol biosynthesis to provide cholesterol to other tissues in the body. (b) In pre-symptomatic Mecp2 null mice (3–4 weeks old), increased expression of cholesterol biosynthesis genes in the brain leads to elevated brain cholesterol levels. Consequently, the expression of Cyp46a1 is increased, indicating a heightened need for cholesterol turnover. Outside of the central nervous system, serum cholesterol is elevated, and expression of cholesterol biosynthesis genes is elevated in the liver. (c) In symptomatic Mecp2 null mice (8–10 weeks old), the brain is smaller due to lack of Mecp2. Cholesterol biosynthesis decreases drastically in the brain, likely due to feedback from elevated 24S-OHC. Owing to decreased synthesis, brain cholesterol remains high, but not as high as at younger ages (smaller red arrow). Serum cholesterol and/or triglycerides may also be elevated, depending upon genetic background. Triglycerides accumulate in the liver, and fatty liver disease develops, as indicated by pale liver.

Candidate Homo sapiens genes, from OCR of the figure and alias matching: MECP2, MAP6, CYP46A1
